Molecular Mechanisms of T cell Receptor and Costimulatory Molecule Ligation/Blockade in Autoimmune Disease Therapy
Molecular Mechanisms of T cell Receptor and Costimulatory Molecule Ligation/Blockade in Autoimmune Disease Therapy. Joseph R. Podojil, et al. Immunol Rev. ;229(1):337-355. PMC2845642, Figure 2

Signals delivered by the engagement of the T-cell receptor (TCR; Signal 1) and co-stimulatory molecules (CD28; Signal 2) induce different signaling pathways that result in the activation of multiple transcription factors. Ligation of the TCR by peptide–MHC complexes triggers the recruitment of signaling molecules, such as phospholipase C-1 (PLC), which induces the Ca2+ influx, and nuclear factor of activated T-cells (NFAT) and protein kinase C-θ (PKCθ) that regulate the nuclear factor-κB (NF-κB) and activator protein-1 (AP1) pathway, respectively, which control nuclear transcriptional and gene activation. In the nucleus, NFAT cooperates with AP1 and other transcription factors to induce a program of gene expression, leading to interleukin-2 (IL-2) production. TCR engagement in the absence of co-stimulation results in the induction of NFAT proteins without concomitant AP1 activation. In the absence of cooperative binding to AP1 (FOS and JUN), NFAT regulates the transcription of a distinct set of anergy-inducing genes, such as Casitas B-lineage lymphoma B (CBL-B). Anergy-associated factors inhibit T-cell function at different levels leading to T-cell unresponsiveness.

Possible Homo sapiens genes, matched automatically to the figure's text: CD4, CD28, LAT, LCK
